Regulon: IolR regulon
Species: Saccharopolyspora erythraea NRRL 2338
Database: RegPrecise 3
Biological process: Inositol utilization
Regulator family: GntR/Others
Regulator locus tag: SACE_4660, SACE_5191
Regulog: IolR - Frankineae/Propionibacterineae/Pseudonocardiaceae
Regulator type: Transcription factor
Size: 19 genes in 7 operons
Method: comparative genomics reconstruction; positions are relative to the first gene's start codon

Regulated operons:
Operon iolG-iolE-SACE_2906-iolH-iolT
  Site: GCTATGTCTTGACATACG at -200 (score 4.9)
  iolG (SACE_2908): Myo-inositol 2-dehydrogenase 2 (EC 1.1.1.18)
  iolE (SACE_2907): Inosose dehydratase (EC 4.2.1.44)
  SACE_2906: hypothetical protein
  iolH (SACE_2905): putative sugar-phosphate epimerase/isomerase IolH
  iolT (SACE_2904): Myo-inositol transporter, MFS family
Operon iolR3
  Site: AGTTTGTCCGGACATGCT at -119 (score 5.4)
  iolR3 (SACE_5191): Inositol utilization transcriptional regulator, GntR family
Operon iolE-iolG
  Site: AGTATGTCAGGACCAAGT at -164 (score 4.9)
  iolE (SACE_5192): Inosose dehydratase (EC 4.2.1.44)
  iolG (SACE_5193): Myo-inositol 2-dehydrogenase (EC 1.1.1.18)
Operon yadN
  Site: CTAATGTACGGACATATT at -113 (score 4.7)
  yadN (SACE_4661): Probable tautomerase (EC 5.3.2.-)
Operon iolE-iolT-iolG-iolH
  Site: ACTTTGACAGAACGTATT at -124 (score 3.8)
  iolE (SACE_4659): Inosose dehydratase (EC 4.2.1.44)
  iolT (SACE_4658): Myo-inositol transporter, MFS family
  iolG (SACE_4657): Myo-inositol 2-dehydrogenase (EC 1.1.1.18)
  iolH (SACE_4656): putative sugar-phosphate epimerase/isomerase IolH
Operon iolR
  Site: AATACGTTCTGTCAAAGT at -97 (score 3.8)
  iolR (SACE_4660): Inositol utilization transcriptional regulator, GntR family
Operon iolC-iolJ-iolB-iolD-iolA
  Site: AGCATGTCCGGACAAACT at -90 (score 5.4)
  iolC (SACE_5189): 5-keto-2-deoxygluconokinase (EC 2.7.1.92)
  iolJ (SACE_5188): 5-keto-2-deoxy-D-gluconate-6 phosphate aldolase (EC 4.1.2.29)
  iolB (SACE_5187): 5-deoxy-glucuronate isomerase (EC 5.3.1.-)
  iolD (SACE_5186): Epi-inositol hydrolase (EC 3.7.1.-)
  iolA (SACE_5185): Methylmalonate-semialdehyde dehydrogenase (EC 1.2.1.27)
